Dihydro-beta-ergocryptine mesylate
KEGG compound C14054

[Properties]
* Formula: C32H43N5O5. CH4SO3
* Exact mass: 673.3145
* Mol weight: 673.82

[Cross-references]
* CAS: 65914-79-6
* PubChem: 854292
* ChEBI: 34704
* NIKKAJI: J350.126D
